alpha-D,D-Hep-(1->3)-beta-L-Fuc-(1->3)-alpha-D-GlcNAc-diphospho-ditrans,octacis-undecaprenol (cpd47317) in ModelSEED biochemistry

formula C76H125NO22P2, charge -2, mass 1466.764; SMILES CC(=O)N[C@H]1[C@@H](OP(=O)([O-])OP(=O)([O-])OC/C=C(/C)CC/C=C(/C)CC/C=C(/C)CC/C=C(/C)CC/C=C(/C)CC/C=C(/C)CC/C=C(/C)CC/C=C(/C)CC/C=C(\C)CC/C=C(\C)CCC=C(C)C)O[C@H](CO)[C@@H](O)[C@@H]1O[C@H]1O[C@@H](C)[C@@H](O)[C@@H](O[C@H]2O[C@H]([C@H](O)CO)[C@@H](O)[C@H](O)[C@@H]2O)[C@@H]1O; InChIKey RZPZPQTWGRJSQF-GHVMNWEVSA-L

Synonyms: alpha-D,D-Hep-(1->3)-beta-L-Fuc-(1->3)-alpha-D-GlcNAc-PP-Und; alpha-D,D-heptosyl-(1->3)-beta-L-fucopyranosyl-(1->3)-N-acetyl-alpha-D-glucosaminyl-diphospho-ditrans,octacis-undecaprenol

MetaCyc CPD2DNV-24

Formed in:
- ADP-D-glycero-D-manno-heptose + beta-L-Fuc-(1->3)-alpha-D-GlcNAc-PP-Und <=> ADP + H+ + alpha-D,D-Hep-(1->3)-beta-L-Fuc-(1->3)-alpha-D-GlcNAc-diphospho-ditrans,octacis-undecaprenol (rxn58777)
Consumed in:
- UDP-glucose + alpha-D,D-Hep-(1->3)-beta-L-Fuc-(1->3)-alpha-D-GlcNAc-diphospho-ditrans,octacis-undecaprenol <=> UDP + H+ + alpha-D-Glu-(1->6)-alpha-D,D-Hep-(1->3)-beta-L-Fuc-(1->3)-alpha-D-GlcNAc-diphospho-ditrans,octacis-undecaprenol (rxn59694)